# Methylmalonyl-CoA epimerase, mitochondrial (gene MCEE, UniProt Q96PE7, HMDBP00256, locus 2p13.3); also called DL-methylmalonyl-CoA racemase

Organism: Homo sapiens
Type: enzyme
EC: 5.1.99.1
Location: Cytoplasm; Mitochondrion (Probable)
General function: Amino acid transport and metabolism
Domains: Glyoxalase (PF00903)

## Reactions
Methylmalonyl-CoA = S-Methylmalonyl-CoA (experimental data; R02765)
(S)-ethylmalonyl-CoA = (2R)-Ethylmalonyl-CoA (experimental data; R09979)

## Associated metabolites
R-Methylmalonyl-CoA; S-Methylmalonyl-CoA; Methylmalonyl-CoA; (S)-ethylmalonyl-CoA; (2R)-Ethylmalonyl-CoA

## Pathways
2-Methyl-3-Hydroxybutryl CoA Dehydrogenase Deficiency (SMP00137); 3-Hydroxy-3-Methylglutaryl-CoA Lyase Deficiency (SMP00138); 3-hydroxyisobutyric acid dehydrogenase deficiency (SMP00521); 3-hydroxyisobutyric aciduria (SMP00522); 3-Methylcrotonyl Coa Carboxylase Deficiency Type I (SMP00237); 3-Methylglutaconic Aciduria Type I (SMP00139); 3-Methylglutaconic Aciduria Type III (SMP00140); 3-Methylglutaconic Aciduria Type IV (SMP00141); Beta-Ketothiolase Deficiency (SMP00173); Glyoxylate and dicarboxylate metabolism (map00630); Isobutyryl-coa dehydrogenase deficiency (SMP00523); Isovaleric acidemia (SMP00524); Isovaleric Aciduria (SMP00238); Malonic Aciduria (SMP00198); Malonyl-coa decarboxylase deficiency (SMP00502); Maple Syrup Urine Disease (SMP00199); Methylmalonate Semialdehyde Dehydrogenase Deficiency (SMP00384); Methylmalonic Aciduria (SMP00200); Methylmalonic Aciduria Due to Cobalamin-Related Disorders (SMP00201); Propanoate metabolism (map00640); Propanoate metabolism (map00640); Propionic Acidemia (SMP00236); Threonine and 2-Oxobutanoate Degradation (SMP00452); Valine, leucine and isoleucine degradation (map00280); Valine, leucine and isoleucine degradation (map00280)

## Gene Ontology
Biological process: fatty acid beta-oxidation; L-methylmalonyl-CoA metabolic process; short-chain fatty acid catabolic process
Cellular component: mitochondrial matrix
Molecular function: methylmalonyl-CoA epimerase activity

## References
PMID 15815621, PMID 15489334, PMID 19608861, PMID 11481338, PMID 16752391